Receptor: PNPLA2
Organism: Homo sapiens
Protein name: Patatin-like phospholipase domain-containing protein 2

Ligands in cell-cell communication lists:
1. SERPINF1 (Pigment epithelium-derived factor): listed by ConnectomeDB2025; PMID 18191271